Hepatocyte Fructose Metabolism
Fructose: Metabolic signal and modern hazard. Richard J Johnson, et al. Nat Metab. 2026 May;8(5). PMC13178449, F3

The major differences with glucose metabolism are highlighted in the colored boxes, which are consequences of regulatory effects that activate (green dashed arrows) or inhibit (red dashed arrows) key enzymes or transcription factors as indicated. This regulation leads to inhibition of these pathways as indicated with red X’s. The stimulation of glucokinase (GCK) facilitates enhances glucose uptake and might further enhance fructose generation via the polyol pathway. The impacted pathways are denoted with gray boxes, the important enzymes in italics, and metabolic intermediates in bold. Other abbreviations in alphabetical order are as follows: ACC, acetyl-CoA carboxylase; ACLY, ATP-citrate lyase; AR, aldose reductase; ChREBP, carbohydrate-response element binding protein; CoA, Coenzyme-A; CPT1a, carnitine palmitoyltransferase-1a; DNL, de novo lipogenesis; FAS, fatty acid synthase; F1P, fructose 1-phosphate; F6P, fructose 6-phosphate; F1,6P2, fructose 1,6-bisphosphate; FADH2, flavin adenine dinucleotide (reduced); FBPase-1, fructose 1,6-bisphosphatase-1; GCK, glucokinase (hexokinase IV); G6Pase, glucose 6-phosphase; G6P, glucose 6-phosphate; GLUT, solute carrier family or glucose transporter; NADH, nicotinamide adenine dinucleotide (reduced); NADPH, nicotinamide adenine dinucleotide phosphate (reduced); OxPhos, oxidative phosphorylation pathway; PDH, pyruvate dehydrogenase complex; PFK-1, phosphofructokinase-1; PPP, pentose phosphate pathway; SREBP-1c, sterol regulatory element binding protein-1c; TCA, tricarboxylic acid cycle; Xu5P, xyulose 5-phosphate

Candidate Homo sapiens genes, from OCR of the figure and alias matching: AR, GCK, FAS, ACLY, CPT1A
